Reaction: Phosphatidylethanolamine (MNXM162287) [side 1] = Phosphatidylethanolamine (MNXM162287) [side 2]
Mass and charge balanced. Transport between compartments.
Compounds:
- Phosphatidylethanolamine (MNXM162287; biggM:pe_cho), C7H12NO8P*2, charge 0, SMILES [*]C(=O)OCC(COP(=O)(O)OCCN)OC([*])=O

The same reaction in each source database:
- BiGG: Phosphatidylethanolamine [model boundary] = Phosphatidylethanolamine [extracellular]
- BiGG: Phosphatidylethanolamine [endoplasmic reticulum] = Phosphatidylethanolamine [cytosol]
- BiGG: Phosphatidylethanolamine [Golgi] = Phosphatidylethanolamine [cytosol]
- BiGG: Phosphatidylethanolamine [mitochondrion] = Phosphatidylethanolamine [cytosol]
- BiGG: Phosphatidylethanolamine [cytosol] = Phosphatidylethanolamine [extracellular]

Names: Exchange reaction for phosphatidylethanolamine; Phosphatidylethanolamine scramblase; Phosphatidylethanolamine transport

Source identifiers: BiGG EX_pe_cho_e, BiGG PE_CHOter, BiGG PE_CHOtg, BiGG PE_CHOtm, BiGG PEt_cho
MetaNetX MNXR102504
